melamine degradation (MetaCyc pathway; reactions matched in BKMS-react)

- atrazine chlorohydrolase (EC 3.8.1.8); melamine deaminase (EC 3.5.4.45): melamine + H2O = ammeline + NH3
   note: melamine aminohydrolase, TriA; natural substrates
   ids: KEGG R06968; MetaCyc RXN-8015; BRENDA BR51992
- melamine deaminase (EC 3.5.4.45); atrazine chlorohydrolase (EC 3.8.1.8): ammeline + H2O = ammelide + NH3
   note: ammeline aminohydrolase, TrzB; natural substrates
   ids: KEGG R06969; MetaCyc RXN-8016; BRENDA BR51993
- guanine deaminase (EC 3.5.4.3) [Homo sapiens GDA; Mus musculus Gda; Saccharomyces cerevisiae S288C GUD1; Escherichia coli K-12 guaD; Bacillus subtilis subsp. subtilis str. 168 guaD]; N-isopropylammelide isopropylaminohydrolase (EC 3.5.4.42); no enzyme assigned: ammelide + H2O = cyanuric acid + NH3
   note: natural substrates
   ids: KEGG R06967; MetaCyc RXN-8017; BRENDA BS367876
Gene names in square brackets are Swiss-Prot proteins with that EC number.